Organism: Staphylococcus saprophyticus subsp. saprophyticus (strain ATCC 15305 / DSM 20229 / NCIMB 8711 / NCTC 7292 / S-41)

Sub-pathway: glutaryl-CoA from L-lysine
Step 6 of 6: Dihydrolipoyllysine-residue succinyltransferase component of 2-oxoglutarate dehydrogenase complex, gene odhB (SSP1326), UniProt Q49XM4, EC 2.3.1.61
  N(6)-[(R)-dihydrolipoyl]-L-lysyl-[protein] + succinyl-CoA = N(6)-[(R)-S(8)-succinyldihydrolipoyl]-L-lysyl-[protein] + CoA [RHEA:15213]
  Cofactors: (R)-lipoate

Pathway: L-lysine degradation via saccharopine pathway (amino-acid degradation) in Staphylococcus saprophyticus subsp. saprophyticus (strain ATCC 15305 / DSM 20229 / NCIMB 8711 / NCTC 7292 / S-41).
